AcnR regulon
Rhodococcus erythropolis PR4, RegPrecise 3

Biological process: Tricarboxylic acid cycle
Effector: Citrate
Regulator family: TetR
Regulator locus tag: RER_30670
Regulog: AcnR - Nocardiaceae
Regulator type: Transcription factor
Regulation mode: repressor
Size: 3 genes in 2 operons
Method: comparative genomics reconstruction; positions are relative to the first gene's start codon

Regulated operons:
Operon icd
  Site: CAGTACGCTTGTCTTG at -146 (score 5.2)
  icd (RER_20050): Isocitrate dehydrogenase [NADP] (EC 1.1.1.42)
Operon acnA-acnR
  Site: CAGGACAAGCGTACTG at -201 (score 5.8)
  acnA (RER_30680): Aconitate hydratase (EC 4.2.1.3)
  acnR (RER_30670): Aconitase gene transcriptional regulator AcnR, TetR family
